Left side:
- (2E,4Z)-tetradecadienoyl-CoA [(2E,4Z)-tetradecadienoyl-CoA(4−)]: CHEBI:232765; formula C35H54N7O17P3S, charge -4; SMILES CCCCCCCCC/C=C\C=C\C(=O)SCCNC(=O)CCNC(=O)[C@H](O)C(C)(C)COP(=O)([O-])OP(=O)([O-])OC[C@H]1O[C@@H](n2cnc3c(N)ncnc32)[C@H](O)[C@@H]1OP(=O)([O-])[O-]
- NADPH [NADPH(4−)]: CHEBI:57783; formula C21H26N7O17P3, charge -4; SMILES NC(=O)C1=CN([C@@H]2O[C@H](COP(=O)([O-])OP(=O)([O-])OC[C@H]3O[C@@H](n4cnc5c(N)ncnc54)[C@H](OP(=O)([O-])[O-])[C@@H]3O)[C@@H](O)[C@H]2O)C=CC1
- H(+) [hydron]: CHEBI:15378; formula H, charge 1; SMILES [H+]
Right side:
- (3E)-tetradecenoyl-CoA [(3E)-tetradecenoyl-CoA(4−)]: CHEBI:87710; formula C35H56N7O17P3S, charge -4; SMILES CCCCCCCCCC/C=C/CC(=O)SCCNC(=O)CCNC(=O)[C@H](O)C(C)(C)COP(=O)([O-])OP(=O)([O-])OC[C@H]1O[C@@H](n2cnc3c(N)ncnc32)[C@H](O)[C@@H]1OP(=O)([O-])[O-]
- NADP(+) [NADP(3−)]: CHEBI:58349; formula C21H25N7O17P3, charge -3; SMILES NC(=O)c1ccc[n+]([C@@H]2O[C@H](COP(=O)([O-])OP(=O)([O-])OC[C@H]3O[C@@H](n4cnc5c(N)ncnc54)[C@H](OP(=O)([O-])[O-])[C@@H]3O)[C@@H](O)[C@H]2O)c1
Reaction SMILES (left to right): CCCCCCCCC/C=C\C=C\C(=O)SCCNC(=O)CCNC(=O)[C@H](O)C(C)(C)COP(=O)([O-])OP(=O)([O-])OC[C@H]1O[C@@H](N2C=NC3=C2N=CN=C3N)[C@H](O)[C@@H]1OP(=O)([O-])[O-].NC(=O)C1=CN([C@@H]2O[C@H](COP(=O)([O-])OP(=O)([O-])OC[C@H]3O[C@@H](N4C=NC5=C4N=CN=C5N)[C@H](OP(=O)([O-])[O-])[C@@H]3O)[C@@H](O)[C@H]2O)C=CC1.[H+]>>CCCCCCCCCC/C=C/CC(=O)SCCNC(=O)CCNC(=O)[C@H](O)C(C)(C)COP(=O)([O-])OP(=O)([O-])OC[C@H]1O[C@@H](N2C=NC3=C2N=CN=C3N)[C@H](O)[C@@H]1OP(=O)([O-])[O-].NC(=O)C1=CC=C[N+]([C@@H]2O[C@H](COP(=O)([O-])OP(=O)([O-])OC[C@H]3O[C@@H](N4C=NC5=C4N=CN=C5N)[C@H](OP(=O)([O-])[O-])[C@@H]3O)[C@@H](O)[C@H]2O)=C1
Status: preliminary, chemically balanced.

Enzymes curated in Swiss-Prot (3 proteins, 3 organisms):
- Homo sapiens (Human): DECR1, 2,4-dienoyl-CoA reductase [(3E)-enoyl-CoA-producing], mitochondrial (Q16698; physiological direction left-to-right; curator inference; PMID:15531764, PMID:26474213)
- Mus musculus (Mouse): Decr1, 2,4-dienoyl-CoA reductase [(3E)-enoyl-CoA-producing], mitochondrial (Q9CQ62; physiological direction left-to-right; by similarity)
- Rattus norvegicus (Rat): Decr1, 2,4-dienoyl-CoA reductase [(3E)-enoyl-CoA-producing], mitochondrial (Q64591; physiological direction left-to-right; by similarity)

Literature: PMID:10760462, PMID:26474213

These participants make up RHEA:83171: (2E,4Z)-tetradecadienoyl-CoA + NADPH + H(+) = (3E)-tetradecenoyl-CoA + NADP(+)
Comment: Inferred from experimental evidence in parent RHEA:61892.
Specific form of: a (2E,4Z)-dienoyl-CoA + NADPH + H(+) = a 4,5-saturated-(3E)-enoyl-CoA + NADP(+) (RHEA:61892)
